Pathway figure: Metabolic connections between aspartate-derived amino acids in plants
Paper: Connections Between Amino Acid Metabolisms in Plants: Lysine as an Example. Qingqing Yang, et al. Front Plant Sci. 2020;11:928. PMC7317030, F1

Caption: Metabolic connections between aspartate-derived amino acids in plants. (A) Aspartate-derived amino acids (highlighted in orange) metabolism pathway in plants. (B) Brief sketch of lysine metabolism and connected metabolic pathways (green box). (C) Aspartate-derived amino acids connected metabolic pathways (green box).
